Organism: Homo sapiens

Regulation collected from pathway and interaction resources:
AR (Androgen receptor) regulates transcription of [this gene product] [HTRIdb; PMID 20610535]

Intercellular roles and location: adhesion, cell surface, extracellular, intracellular, matrix adhesion, plasma membrane, plasma membrane transmembrane, receptor, secreted, transmembrane

Target: ADGRF1
Identifier: Q5T601
Protein name: Adhesion G protein-coupled receptor F1